Glycine, serine and threonine metabolism in Escherichia coli DH1
Subsystem of iEcDH1_1363, a genome-scale metabolic model of Escherichia coli DH1. It holds 1 reaction and 1 gene.
The model file names no subsystems; reactions are grouped by the subsystem or pathway that their identifiers have in BiGG, VMH, KEGG or MetaCyc, so a group may be only a fragment of its pathway.

reaction | equation | compartment | EC | gene rule | PMID
BETALDHx: Betaine-aldehyde dehydrogenase | Betaine aldehyde + H2O + NAD+ → Glycine betaine + 2 H+ + NADH | cytosol | 1.2.1.8 | EcDH1_3294 | -